Pyruvate metabolism in an organism that the file does not name
Subsystem of OptFlux repository model iCM925, a genome-scale metabolic model of an organism that the file does not name. It holds 17 reactions and 20 genes.

- acald + coa + nad <-> accoa + h + nadh in the cytoplasm. Acetaldehyde dehydrogenase (acetylating) (EC 1.2.1.10), encoded by Cbei_0305 or Cbei_1722 or Cbei_2181.
- actp + adp <-> ac + atp in the cytoplasm. ACK, encoded by Cbei_1165.
- 13dpg + h2o -> 3pg + h + pi in the cytoplasm. Acylphosphatase (EC 3.6.1.7), encoded by Cbei_4233.
- actp + h2o -> ac + h + pi in the cytoplasm. Acylphosphatase (2) (EC 3.6.1.7), encoded by Cbei_4233.
- h2o + lald-D + nad -> 2 h + lac-D + nadh in the cytoplasm. Lactaldehyde dehydrogenase, mitochondrial (EC 1.2.1.23, 1.2.1.3), encoded by Cbei_0729 or Cbei_4936 or Cbei_2282 or Cbei_0727.
- lac-D + nad <-> h + nadh + pyr in the cytoplasm. D-lactate dehydrogenase (EC 1.1.1.28), encoded by Cbei_1506.
- 12ppd + nad <-> 3 h + lald-L + nadh in the cytoplasm. LCAR, encoded by Cbei_0455.
- lald-L + nad -> h + mthgxl + nadh in the cytoplasm. Alcohol dehydrogenase (L-lactaldehyde) (EC 1.1.1.21, 1.1.1.6, 1.1.1.78), encoded by Cbei_1464.
- lgt-S <-> gthrd + mthgxl in the cytoplasm. Lactoylglutathione lyase (EC 4.4.1.5), encoded by Cbei_3233 or Cbei_3437.
- gthrd + lald-D + nad <-> h + lgt-S + nadh in the cytoplasm. D-Lactaldehyde NAD+ oxidoreductase (glutathione-formylating), encoded by Cbei_1464.
- h2o + lgt-S -> gthrd + h + lac-D in the cytoplasm. Hydroxyacylglutathione hydrolase (EC 3.1.2.6), encoded by Cbei_0688 or Cbei_1542.
- h2o + lald-L + nad -> 2 h + lac-L + nadh in the cytoplasm. LCAD, encoded by Cbei_0729.
- h + lald-D + nadh <-> 12ppd-R + nad in the cytoplasm. Lacaldehyde reductase (R-propane-1,2-diol forming) (EC 1.1.1.77), encoded by Cbei_0455.
- mal-L + nad -> co2 + nadh + pyr in the cytoplasm. Malic enzyme (NAD) (EC 1.1.1.38, 1.1.1.39), encoded by Cbei_4008 or Cbei_5075.
- mal-L + nadp -> co2 + nadph + pyr in the cytoplasm. Malic enzyme (NADP) (EC 1.1.1.40), encoded by Cbei_4008 or Cbei_5075.
- dhap -> mthgxl + pi in the cytoplasm. Methylglyoxal synthase (EC 4.2.3.3), encoded by Cbei_0026.
- hydetecarb -> co2 + pyr in the cytoplasm. PYRCL, encoded by Cbei_4408.